Regulator: UDP-D-galactose
Type: small molecule
Organism: Homo sapiens
Identifier: CHEBI:18307

Targets:
1. UDP-D-galactose (small molecule) up-regulates the quantity of UDP(3-) (small molecule) as its precursor. PMID 16157350
2. UDP-D-galactose (small molecule) up-regulates the quantity of lactose (small molecule) as its precursor. PMID 16157350